EC 2.5.1.89: tritrans,polycis-undecaprenyl-diphosphate synthase [geranylgeranyl-diphosphate specific] (BRENDA)
Reaction: geranylgeranyl diphosphate + 7 isopentenyl diphosphate = 7 diphosphate + tritrans,heptacis-undecaprenyl diphosphate
Class: Transferases > Transferring alkyl or aryl groups, other than methyl groups > Transferring alkyl or aryl groups, other than methyl groups (only sub-subclass identified to date)
BRENDA pathways: isoprenoid biosynthesis

Hemmi, H.; Yamashita, S.; Shimoyama, T.; Nakayama, T.; Nishino, T. Cloning, expression, and characterization of cis-polyprenyl diphosphate synthase from the thermoacidophilic archaeon Sulfolobus acidocaldarius (2001), J. Bacteriol., 183, 401-404.
Organisms: Sulfolobus acidocaldarius
Protein: uppS (Q9HH76)
Substrates and products: (2E,6E)-farnesyl diphosphate + 8 isopentenyl diphosphate -> 8 diphosphate + ditrans,octacis-undecaprenyl diphosphate (about 35% of the activity with geranylgeranyl diphosphate); geranylgeranyl diphosphate + 7 isopentenyl diphosphate -> 7 diphosphate + tritrans,heptacis-undecaprenyl diphosphate; dimethylallyl diphosphate and geranyl diphosphate scarcely react
Metals and ions: Mg2+ (required, optimal concentration: 0.5-2 mM, no activity with Mn2+ or Ca2+)
Activators (+): Triton X-100 (activates)
pH optimum: 6
Temperature optimum: 60 °C
Thermal stability: 70 °C (1 h, more than 90% of the activity is retained)
Cloning: isolation of cis-polyprenyl diphosphate synthase, homology with known cis-polyprenyl diphosphate synthases, expression in Escherichia coli

Mori, T.; Ogawa, T.; Yoshimura, T.; Hemmi, H. Substrate specificity of undecaprenyl diphosphate synthase from the hyperthermophilic archaeon Aeropyrum pernix (2013), Biochem. Biophys. Res. Commun., 436, 230-234.
Organisms: Aeropyrum pernix, Aeropyrum pernix DSM 11879
Protein: uppS (Q9YC66) (gene ape_1385) [Aeropyrum pernix, Aeropyrum pernix DSM 11879]
Natural substrates and products: all-trans-geranylfarnesyl diphosphate + 6 isopentenyl diphosphate -> 6 diphosphate + hexatrans,tetracis-undecaprenyl diphosphate [Aeropyrum pernix, Aeropyrum pernix DSM 11879]; the undecaprenyl diphosphate synthase from Aeropyrum pernix that has anomalous substrate specificity, due to the fact that only dimethylallyl diphosphate and geranylfarnesyl diphosphate, both of which are unusual substrates for known cis-prenyltransferases, are likely available as an allylic primer substrate for the archaeal enzyme [Aeropyrum pernix, Aeropyrum pernix DSM 11879]
Substrates and products: all-trans-geranylfarnesyl diphosphate + 6 isopentenyl diphosphate -> 6 diphosphate + hexatrans,tetracis-undecaprenyl diphosphate (product: i.e. (Z,Z,Z,Z,Z,Z,E,E,E,E)-UPP [(2Z,6Z,10Z,14Z,18Z,22Z,26E,30E,34E,38E)-3,7,11,15,19,23,27,31,35,39,43-undecamethyl-2,6,10,14,18,22,26,30,34,38,42-tetratetracontaundecaen-1-yl diphosphate]) [Aeropyrum pernix]; the enzyme is a cis-prenyltransferas, determination of substrate specificity, product chain-length, and cofactor requirement, overview. The most preferred allylic substrates are farnesyl diphosphate and geranylfarnesyl diphosphate, the main product is UPP, regardless of the substrate. When the ratio of IPP to geranylfarnesyl diphosphate is decreased to 1, the UPP synthase predominately yields shorter C30-45 products. When the ratio is increased to 100, the main product is C60 dodecaprenyl diphosphate. The chain-length of the product of UPP synthase, which determines the structure of the glycosyl carrier lipid, is variable depending on the substrate ratio in the cells of Aeropyrum pernix. A 10fold increase in the substrate ratio results in a significant rise in the production of all-trans-hexaprenyl diphosphate. No activity with dimethylallyl diphosphate. The enzyme also shows the activity of hexaprenyl diphosphate synthase [geranylgeranyl-diphosphate specific], EC 2.5.1.82, and of geranylgeranyl diphosphate synthase, EC 2.5.1.29 [Aeropyrum pernix, Aeropyrum pernix DSM 11879]
Metals and ions: Ca2+ (about 10% of the activity with Mg2+) [Aeropyrum pernix]; Cu2+ (about 5% of the activity with Mg2+) [Aeropyrum pernix]; Mg2+ (required) [Aeropyrum pernix]; Mn2+ (about 20% of the activity with Mg2+) [Aeropyrum pernix]
Inhibitors (-): EDTA (complete inhibition) [Aeropyrum pernix]
pH optimum: 7 (assay at) [Aeropyrum pernix]
Temperature optimum: 60 °C [Aeropyrum pernix]
Cloning: gene ape_1385, recombinant expression in Escherichia coli strain BL21 (DE3) [Aeropyrum pernix]
Names used: undecaprenyl diphosphate synthase [Aeropyrum pernix]

Grabinska, K.A.; Park, E.J.; Sessa, W.C. cis-Prenyltransferase new insights into protein glycosylation, rubber synthesis, and human diseases (2016), J. Biol. Chem., 291, 18582-18590 .
Organisms: Sulfolobus acidocaldarius
Protein: uppS (Q9HH76)
Function: metabolism (the enzyme is responsible for the biogenesis of undecaprenyl phosphate, an indispensable glycosyl carrier lipid in bacterial cell wall biosynthesis)
Subunits: homodimer
Names used: undecaprenyl diphosphate synthase; UPPs